6 reactions in ModelSEED biochemistry, ordered through shared intermediates.

1. unnamed reaction (rxn48520): ATP + CoA + 2-Methylbutyrate <=> PPi + AMP + 2-Methylbutyryl-CoA. dG'0 -2.8 +/- 0.4 kcal/mol (eQuilibrator)
2. unnamed reaction (rxn46188): 3 H+ + 3 Malonyl-CoA + 2-Methylbutyryl-CoA => 4 CoA + 3 CO2 + Multifidol
3. unnamed reaction (rxn41210): DMAPP + Multifidol => PPi + 4-prenylphlormethylbutanophenone. EC 2.5.1.136
4. unnamed reaction (rxn48307): DMAPP + 4-prenylphlormethylbutanophenone => PPi + 4,6--diprenylphlormethylbutanophenone
5. unnamed reaction (rxn42334): O2 + Donor-H2 + 4,6--diprenylphlormethylbutanophenone <=> H2O + Acceptor + adhumulone. EC 1.14.99.M4
6. unnamed reaction (rxn47744): DMAPP + 4,6--diprenylphlormethylbutanophenone => PPi + H+ + adlupulone

Name of this MetaCyc pathway: adlupulone and adhumulone biosynthesis
Classes: Terpenophenolic Biosynthesis; Metabolic Clusters; Secondary Metabolite Biosynthesis
Contained in: superpathway of bitter acids biosynthesis